Equation: sophoraflavanone B + reduced [NADPH--hemoprotein reductase] + O2 = leachianone G + oxidized [NADPH--hemoprotein reductase] + H2O + H(+)
Left side:
- sophoraflavanone B: CHEBI:50207; formula C20H20O5, charge 0; SMILES CC(C)=CCc1c(O)cc(O)c2c1O[C@H](c1ccc(O)cc1)CC2=O
- reduced [NADPH--hemoprotein reductase]: GENERIC:11964; reactive part FMNH2 (CHEBI:57618)
- O2 [dioxygen]: CHEBI:15379; formula O2, charge 0; SMILES O=O
Right side:
- leachianone G: CHEBI:50208; formula C20H20O6, charge 0; SMILES CC(C)=CCc1c(O)cc(O)c2c1O[C@H](c1ccc(O)cc1O)CC2=O
- oxidized [NADPH--hemoprotein reductase]: GENERIC:11965; reactive part FMN (CHEBI:58210)
- H2O [water]: CHEBI:15377; formula H2O, charge 0; SMILES O
- H(+) [hydron]: CHEBI:15378; formula H, charge 1; SMILES [H+]
Reaction SMILES (left to right): CC(C)=CCC1=C2O[C@H](C3=CC=C(O)C=C3)CC(=O)C2=C(O)C=C1O.CC1=C(C)C=C2C(=C1)NC1=C(NC(=O)NC1=O)N2C[C@H](O)[C@H](O)[C@H](O)COP(=O)([O-])[O-].O=O>>CC(C)=CCC1=C2O[C@H](C3=CC=C(O)C=C3O)CC(=O)C2=C(O)C=C1O.CC1=C(C)C=C2C(=C1)/N=C1/C(=O)[N-]C(=O)N=C1N2C[C@H](O)[C@H](O)[C@H](O)COP(=O)([O-])[O-].[H]O[H].[H+]
Status: approved, chemically balanced.

Literature: PMID:14551337, PMID:11672730

Enzyme classification: EC 1.14.14.142, 8-dimethylallylnaringenin 2'-hydroxylase
Cross-references: MetaCyc 1.14.13.103-RXN; KEGG R08922
Rhea entry RHEA:11732.
